# L21_leader regulon

Organism: Clostridium kluyveri DSM 555
Source: RegPrecise 3
Regulator type: RNA regulatory element
Size: 3 genes in 1 operons
Method: comparative genomics reconstruction; positions are relative to the first gene's start codon

Regulated operons:
Operon rplU-ysxB-rpmA
  Element: GACAGCTGTAGACCG... at -95 (score 26.8)
  rplU (CKL_0879): LSU ribosomal protein L21p
  ysxB (CKL_0880): FIG139598: Potential ribosomal protein
  rpmA (CKL_0881): LSU ribosomal protein L27p

Biological process: Ribosome biogenesis
Regulator family: RF00559
Regulog: L21_leader - Clostridiaceae
